transcriptional regulator MmsR MmsAB operon regulatory protein (mmsR, PA3571)

Organism: Pseudomonas aeruginosa PAO1
Location: Cytoplasmic
General function: regulation of transcription, DNA-templated, positive regulation of cellular amino acid biosynthetic process
Specific function: sequence-specific DNA binding transcription factor activity, DNA binding